Foxo1-Yap1 complex
Mus musculus, CORUM

Functions: transcription, DNA-templated; nucleus
Cell line: cardiomyocytes
Purification: coimmunoprecipitation; pull down
Reference: PMID 24525530

Subunits (2):
- Yap1 (yes-associated protein 1): Transcriptional coactivator YAP1
- Foxo1 (forkhead box O1): Forkhead box protein O1
